Reaction: NADH (MNXM10) + gamma-L-glutamyl-isopropylamide (MNXM13304) + H(+) (MNXM1) + O2 (MNXM735438) = gamma-L-glutamyl-L-alaninol (MNXM13305) + NAD(+) (MNXM8) + H2O (WATER)
Mass and charge balanced.

The same reaction in each source database:
- ModelSEED: NADH + O2 + H+ + GIPA = H2O + NAD + GALO

Names: RXN-8941.c.metaexp.NAD_NADH

Source identifiers: ModelSEED rxn37379
MetaNetX MNXR182310
